Reaction: 1,2-Diacyl-sn-glycerol(18:2(9Z,12Z)/20:5(5Z,8Z,11Z,14Z,17Z)) (MNXM1091559) + Phosphatidylethanolamine(16:0/20:4(5Z,8Z,11Z,14Z)) (MNXM1093852) = Triacylglycerol (18:2(9Z,12Z)/20:5(5Z,8Z,11Z,14Z,17Z)/20:4(5Z,8Z,11Z,14Z)) (MNXM1094225) + 1-hexadecanoyl-sn-glycero-3-phosphoethanolamine (MNXM32511)
Not balanced or not checked.
Compounds:
- 1,2-Diacyl-sn-glycerol(18:2(9Z,12Z)/20:5(5Z,8Z,11Z,14Z,17Z)) (MNXM1091559; biggM:12dgr182n6205n3)
- Phosphatidylethanolamine(16:0/20:4(5Z,8Z,11Z,14Z)) (MNXM1093852; biggM:pe160204n6)
- Triacylglycerol (18:2(9Z,12Z)/20:5(5Z,8Z,11Z,14Z,17Z)/20:4(5Z,8Z,11Z,14Z)) (MNXM1094225; biggM:tag182n6205n3204n6)
- 1-hexadecanoyl-sn-glycero-3-phosphoethanolamine (MNXM32511; chebi:73004), C21H44NO7P, charge 0, SMILES CCCCCCCCCCCCCCCC(=O)OC[C@@H](O)COP(=O)([O-])OCC[NH3+]

The same reaction in each source database:
- BiGG: 1-Acyl-sn-glycero-3-phosphoethanolamine (n-C16:0) + Triacylglycerol (18:2(9Z,12Z)/20:5(5Z,8Z,11Z,14Z,17Z)/20:4(5Z,8Z,11Z,14Z)) = 1,2-Diacyl-sn-glycerol(18:2(9Z,12Z)/20:5(5Z,8Z,11Z,14Z,17Z)) + Phosphatidylethanolamine(16:0/20:4(5Z,8Z,11Z,14Z))

Names: Phospholipid: diacylglycerol acyltransferase (18:2(9Z,12Z)/20:5(5Z,8Z,11Z,14Z,17Z)/20:4(5Z,8Z,11Z,14Z))

Source identifiers: BiGG PLDAGAT_LNA_EPA_ARA_PE_10_c
MetaNetX MNXR161524
